Cyclosporins
Homo sapiens, Comparative Toxicogenomics Database, MeSH D003524

Cyclosporins affects the activity of protein:
- ABCB1, ABCC1, ABCG2, MVP (PMID 15788683)

Cyclosporins results in decreased expression of protein:
- IFNG (PMID 20967261)

Effects on cell and tissue processes:
- Cyclosporins results in decreased leukocyte degranulation, in Killer Cells, Natural (PMID 20967261)
